CPD-17924 (cpd36709) in ModelSEED biochemistry

formula C71H113N10O18PRS, charge -2; SMILES *[NH2+][C@@H](COP(=O)([O-])OCC(C)(C)[C@@H](O)C(=O)NCCC(=O)NCCSC(=O)[C@@H](N(C)C(=O)[C@H](CC(C)C)NC(=O)[C@H](C(C)C)N(C)C(=O)[C@@H](NC(=O)[C@@H]1CCCN1C(=O)[C@H](Cc1ccccc1)N(C)C(=O)[C@H](Cc1ccccc1)NC(=O)[C@H](C(C)C)N(C)C(=O)C(O)[C@@H](C)CC)[C@H](C)CC)C(C)(C)O)C(*)=O

Synonyms: an R-2-hydroxy-3-methylpentanoate-methylvaline-phenylalanine-methylphenylalanine-proline-allo-isoleucine-methylvaline-leucine-methylvalyl-ACP; an R-2-hydroxy-3-methylpentanoate-methylvaline-phenylalanine-methylphenylalanine-proline-allo-isoleucine-methylvaline-leucine-methylvalyl-[acp]; an R-Hmp-MeVal-Phe-MePhe-Pro-alle-MeVal-Leu-MeVal-ACP; an R-Hmp-MeVal-Phe-MePhe-Pro-alle-MeVal-Leu-MeVal-[acp]

MetaCyc CPD-17924

Formed in:
- ATP + NADPH + O2 + S-Adenosyl-L-methionine + L-Valine + CPD-17923 <=> H2O + NADP + PPi + AMP + S-Adenosyl-homocysteine + H+ + CPD-17924 (rxn42396)
Consumed in:
- H+ + CPD-17924 <=> ACP + R 106 (rxn42575)